A KEGG ortholog group

## Functional classification
  KEGG Orthology (KO) > Brite Hierarchies > Protein families: signaling and cellular processes > Secretion system
  KEGG Orthology (KO) > Brite Hierarchies > Protein families: signaling and cellular processes > Bacterial motility proteins
  Secretion system > Chaperone-usher system > Type 1 pilus assembly protein
  Bacterial motility proteins > Pilus system > Fimbrial proteins

The ortholog described above: minor fimbrial subunit
KEGG ortholog K07348
Symbol: fimF

## Genes in model organisms
  Escherichia coli K-12 MG1655: fimF

## Cross-references
  COG: COG3539

## References
  Remaut H et al. Fiber formation across the bacterial outer membrane by the chaperone/usher pathway. Cell 133:640-52 (2008) doi:10.1016/j.cell.2008.03.033
